Organism: Pyrococcus abyssi (strain GE5 / Orsay)

Sub-pathway: L-leucine from 3-methyl-2-oxobutanoate
Step 1 of 4: 2-isopropylmalate synthase, gene leuA (PYRAB13490), UniProt Q9UZ08, EC 2.3.3.13
  3-methyl-2-oxobutanoate + acetyl-CoA + H2O = (2S)-2-isopropylmalate + CoA + H(+) [RHEA:21524]
  Cofactors: Mn(2+)
  Location: Cytoplasm
  Function: Catalyzes the condensation of the acetyl group of acetyl-CoA with 3-methyl-2-oxobutanoate (2-ketoisovalerate) to form 3-carboxy-3-hydroxy-4-methylpentanoate (2-isopropylmalate).
  Evidence for the pathway: by sequence model
Step 2 of 4: 3-isopropylmalate dehydratase large subunit 1, gene leuC1 (PYRAB13500), UniProt Q9UZ07, EC 4.2.1.33
  (2R,3S)-3-isopropylmalate = (2S)-2-isopropylmalate [RHEA:32287]
  Cofactors: [4Fe-4S] cluster
  Evidence for the pathway: by sequence model
Step 2 of 4: 3-isopropylmalate dehydratase large subunit 2, gene leuC2 (PYRAB04370), UniProt Q9V1J0, EC 4.2.1.33
  (2R,3S)-3-isopropylmalate = (2S)-2-isopropylmalate [RHEA:32287]
  Cofactors: [4Fe-4S] cluster
  Evidence for the pathway: by sequence model
Step 2 of 4: 3-isopropylmalate dehydratase small subunit 1, gene leuD1 (PYRAB13510), UniProt Q9UZ06, EC 4.2.1.33
  (2R,3S)-3-isopropylmalate = (2S)-2-isopropylmalate [RHEA:32287]
  Function: Catalyzes the isomerization between 2-isopropylmalate and 3-isopropylmalate, via the formation of 2-isopropylmaleate.
Step 2 of 4: 3-isopropylmalate dehydratase small subunit 2, gene leuD2 (PYRAB04380), UniProt Q9V1I9, EC 4.2.1.33
  (2R,3S)-3-isopropylmalate = (2S)-2-isopropylmalate [RHEA:32287]

Pathway: L-leucine biosynthesis (amino-acid biosynthesis) in Pyrococcus abyssi (strain GE5 / Orsay).
